Organism: Salmonella typhimurium (strain LT2 / SGSC1412 / ATCC 700720)

Member: Malonyl-[acyl-carrier protein] O-methyltransferase, gene bioC (STM0796), UniProt Q8ZQQ6, EC 2.1.1.197
  malonyl-[ACP] + S-adenosyl-L-methionine = malonyl-[ACP] methyl ester + S-adenosyl-L-homocysteine [RHEA:17105]
  Evidence for the pathway: by sequence model
Member: 8-amino-7-oxononanoate synthase, gene bioF (STM0795), UniProt Q8ZQQ7, EC 2.3.1.47
  6-carboxyhexanoyl-[ACP] + L-alanine + H(+) = (8S)-8-amino-7-oxononanoate + holo-[ACP] + CO2 [RHEA:42288]
  Cofactors: pyridoxal 5'-phosphate
  Function: Catalyzes the decarboxylative condensation of pimeloyl-[acyl-carrier protein] and L-alanine to produce 8-amino-7-oxononanoate (AON), [acyl-carrier protein], and carbon dioxide.
  Evidence for the pathway: by sequence model
Member: Pimeloyl-[acyl-carrier protein] methyl ester esterase, gene bioH (STM3509), UniProt Q8ZLI9, EC 3.1.1.85
  6-carboxyhexanoyl-[ACP] methyl ester + H2O = 6-carboxyhexanoyl-[ACP] + methanol + H(+) [RHEA:42700]
  Location: Cytoplasm
  Function: The physiological role of BioH is to remove the methyl group introduced by BioC when the pimeloyl moiety is complete. It allows to synthesize pimeloyl-ACP via the fatty acid synthetic pathway through the hydrolysis of the ester bonds of pimeloyl-ACP esters.
  Evidence for the pathway: by sequence model
Member: Enoyl-[acyl-carrier-protein] reductase [NADH] FabI, gene fabI (STM1700), UniProt P16657, EC 1.3.1.9
  a 2,3-saturated acyl-[ACP] + NAD(+) = a (2E)-enoyl-[ACP] + NADH + H(+) [RHEA:10240]
  Function: Catalyzes the reduction of a carbon-carbon double bond in an enoyl moiety that is covalently linked to an acyl carrier protein (ACP). Involved in the elongation cycle of fatty acid which are used in the lipid metabolism and in the biotin biosynthesis (By similarity).

Sub-pathway: 7,8-diaminononanoate from 8-amino-7-oxononanoate (SAM route)
Step 1 of 1: Adenosylmethionine-8-amino-7-oxononanoate aminotransferase, gene bioA (STM0793), UniProt P12677, EC 2.6.1.62
  (8S)-8-amino-7-oxononanoate + S-adenosyl-L-methionine = S-adenosyl-4-methylsulfanyl-2-oxobutanoate + (7R,8S)-7,8-diammoniononanoate [RHEA:16861]
  Cofactors: pyridoxal 5'-phosphate
  Location: Cytoplasm
  Function: Catalyzes the transfer of the alpha-amino group from S-adenosyl-L-methionine (SAM) to 7-keto-8-aminopelargonic acid (KAPA) to form 7,8-diaminopelargonic acid (DAPA). It is the only aminotransferase known to utilize SAM as an amino donor.
  Evidence for the pathway: by sequence model

Sub-pathway: biotin from 7,8-diaminononanoate
Step 1 of 2: ATP-dependent dethiobiotin synthetase BioD 1, gene bioD1 (STM0797), UniProt Q8ZQQ5, EC 6.3.3.3
  (7R,8S)-7,8-diammoniononanoate + CO2 + ATP = (4R,5S)-dethiobiotin + ADP + phosphate + 3 H(+) [RHEA:15805]
  Cofactors: Mg(2+)
  Location: Cytoplasm
  Evidence for the pathway: by sequence model
Step 1 of 2: ATP-dependent dethiobiotin synthetase BioD 2, gene bioD2 (STM1489), UniProt Q8ZPK6, EC 6.3.3.3
  (7R,8S)-7,8-diammoniononanoate + CO2 + ATP = (4R,5S)-dethiobiotin + ADP + phosphate + 3 H(+) [RHEA:15805]
  Cofactors: Mg(2+)
  Location: Cytoplasm
  Function: Catalyzes a mechanistically unusual reaction, the ATP-dependent insertion of CO2 between the N7 and N8 nitrogen atoms of 7,8-diaminopelargonic acid (DAPA, also called 7,8-diammoniononanoate) to form a ureido ring.
  Evidence for the pathway: by sequence model
Step 2 of 2: Biotin synthase, gene bioB (STM0794), UniProt P12678, EC 2.8.1.6
  (4R,5S)-dethiobiotin + (sulfur carrier)-SH + 2 reduced [2Fe-2S]-[ferredoxin] + 2 S-adenosyl-L-methionine = (sulfur carrier)-H + biotin + 2 5'-deoxyadenosine + 2 L-methionine + 2 oxidized [2Fe-2S]-[ferredoxin] [RHEA:22060]
  Cofactors: [4Fe-4S] cluster, [2Fe-2S] cluster
  Evidence for the pathway: by sequence model

Pathway: biotin biosynthesis (cofactor biosynthesis) in Salmonella typhimurium (strain LT2 / SGSC1412 / ATCC 700720).
